NEIL2: innate immunity interactions
Curated in InnateDB. Organism: Homo sapiens.

ELAVL1 interacts with NEIL2 (physical association; NEIL2 rna). anti bait coimmunoprecipitation, epithelial cell, cervical cancer cell line, PMID 19322201